Blocking the JNK signaling pathway with JNK inhibitors and indirect biological modulators after cerebral I/R
Regulation of Blood–Brain Barrier Permeability via JNK Signaling Pathway: Mechanisms and Potential Therapeutic Strategies for Ischemic Stroke, Alzheimer’s Disease and Brain Tumors. Mark B. Plotnikov, et al. Molecules. 2025 Jun;30(11). PMC12156458, F2

Blocking the JNK signaling pathway with JNK inhibitors and indirect biological modulators after cerebral I/R. Blocking ROS or JNK activity with JNK inhibitors restores BBB, most likely by interfering with the secretion of proinflammatory and proapoptotic mediators in cells of neurovascular unit and blocking apoptotic signaling pathways. Abbreviations: AP-1, transcription factor activator protein 1; ATRA, all-trans retinoic acid; BBB, blood–brain barrier; BMS309403, a selective A-FABP inhibitor; 20-HETE, 20-hydroxyeicosatetraenoic acid; HET0016 and TS-011, inhibitors of 20-HETE synthesis; I/R, ischemia/reperfusion; JNK, c-Jun N-terminal kinase; MKK4, mitogen-activated protein kinase kinase 4; NRG-1β, neuregulin 1β; A-FABP, fatty acid-binding protein; MMP-9, matrix metalloproteinase-9; ROCK, Rho-associated coiled-coil containing protein kinase; ROS, reactive oxygen species; TNF, tumor necrosis factor; TJ, tight junction; Tryp-Ox, tryptanthrin-6-oxime

Automatic matches of the figure's words to Homo sapiens gene names (unchecked): MAP2K4, NRG1, MAPK8, MAPK9, MAPK10, ROCK1, ROCK2, FOS, FOSB, JUN, JUNB, JUND, MMP9, TNF
